MNXR155875: C40atPHA demand

Reaction: C40 Medium chain length acetylthio Polyhydroxyalkanoate (MNXM1092045) [side 1] = C40 Medium chain length acetylthio Polyhydroxyalkanoate (MNXM1092045) [side 2]
Mass and charge balanced. Transport between compartments.
Compounds:
- C40 Medium chain length acetylthio Polyhydroxyalkanoate (MNXM1092045; biggM:C40atPHA)

The same reaction in each source database:
- BiGG DM_C40atPHA_c (C40atPHA demand): C40 Medium chain length acetylthio Polyhydroxyalkanoate [model boundary] = C40 Medium chain length acetylthio Polyhydroxyalkanoate [cytosol]
